N-lauroylalanine
Danio rerio, Comparative Toxicogenomics Database, MeSH C529530

Effects on cell and tissue processes:
- [1-Methyl-4-phenyl-1,2,3,6-tetrahydropyridine affects amino acid metabolic process] which results in decreased abundance of N-lauroylalanine, in Embryo, Nonmammalian (PMID 38925209)
- nicotinamide-beta-riboside inhibits the reaction [[1-Methyl-4-phenyl-1,2,3,6-tetrahydropyridine affects amino acid metabolic process] which results in decreased abundance of N-lauroylalanine], in Embryo, Nonmammalian (PMID 38925209)
